One subsystem of iAF987, a genome-scale metabolic model of Geobacter metallireducens GS-15: 4 reactions and 8 genes.

1. 6-carboxy-5,6,7,8-tetrahydropterin synthase, EC 4.1.2.50
   2-Amino-4-hydroxy-6-(erythro-1,2,3-trihydroxypropyl)dihydropteridine triphosphate + H2O → Acetaldehyde + 6-carboxy-5,6,7,8-tetrahydropterin + H+ + Inorganic triphosphate  (cytosol)
   Genes: queD
   Rhea 27969, 27968; KEGG R09959; MetaNetX MNXR95095

2. 7-carboxy-7-deazaguanine synthase
   S-Adenosyl-L-methionine + 6-carboxy-5,6,7,8-tetrahydropterin + 2 Flavodoxin reduced + 2 H+ → 7-deaza-7-carboxyguanine + 5'-Deoxyadenosine + 2 Flavodoxin semi oxidized + L-Methionine + Ammonium  (cytosol)
   Genes: (Gmet_2647 and queE) or (Gmet_1442 and queE) or (Gmet_1106 and queE) or (Gmet_1815 and queE)
   MetaNetX MNXR96523

3. 7-cyano-7-carbaguanine synthase, EC 6.3.4.20
   ATP + 7-deaza-7-carboxyguanine + Ammonium → ADP + H2O + H+ + Phosphate + 7-cyano-7-carbaguanine  (cytosol)
   Genes: queC
   Rhea 27985, 27984; KEGG R09978; MetaNetX MNXR96492

4. 7-cyano-7-deazaguanine reductase, EC 1.7.1.13
   3 H+ + 2 NADPH + 7-cyano-7-carbaguanine → 2 NADP+ + 7-aminomethyl-7-deazaguanine  (cytosol)
   Genes: Gmet_1659
   Rhea 13410, 13411; KEGG R07605; MetaNetX MNXR96521

Genes: queD, Gmet_2647, queE, Gmet_1442, Gmet_1106, Gmet_1815, queC, Gmet_1659

Subsystem: Queuosine biosynthesis